# Selenomethionyl-tRNA(Met)
KEGG compound C05336
Also called: L-Selenomethionyl-tRNA(Met)

Properties:
Formula: C20H30N6O11PSeR(C5H8O6PR)n

Reactions:
Protein <=> Selenomethionyl-tRNA(Met) (R00172)
ATP + L-Selenomethionine + tRNA(Met) <=> AMP + Diphosphate + Selenomethionyl-tRNA(Met) (R04773, EC 6.1.1.10)

Pathways:
Selenocompound metabolism (map00450)
Metabolic pathways (map01100)

Cross-references:
PubChem: 7714
